CDC48 (SGD:S000002284)
GO-CAM causal activity model. Organism: Saccharomyces cerevisiae S288C.

Annotated activities:
- CDC48 has ATP hydrolysis activity [PMID 7492595]
- CDC48 has ATP-dependent protein disaggregase activity [PMID 30675527]
- CDC48 acts in positive regulation of mitochondrial fusion [PMID 29309037]
- CDC48 acts in cytoplasm protein quality control by the ubiquitin-proteasome system [PMID 18812321]
- CDC48 acts in ribophagy [PMID 20508643]
- CDC48 acts in sister chromatid biorientation [PMID 20483956]
- CDC48 acts in SCF complex disassembly in response to cadmium stress [PMID 23000173]
- CDC48 acts in stress-induced homeostatically regulated protein degradation pathway [PMID 29861160]
- CDC48 acts in retrograde protein transport, ER to cytosol [PMID 11740563]
- CDC48 acts in protein transport to vacuole involved in ubiquitin-dependent protein catabolic process via the multivesicular body sorting pathway [PMID 29444958]
- CDC48 acts in protein transport to vacuole involved in ubiquitin-dependent protein catabolic process via the multivesicular body sorting pathway (input CPS1) [PMID 29444958]
- CDC48 acts in proteasome-mediated ubiquitin-dependent protein catabolic process [PMID 20206597]
- CDC48 acts in nonfunctional rRNA decay [PMID 22505030]
- CDC48 acts causally upstream of or within EGAD pathway [PMID 31368600]
- CDC48 acts in RADAR pathway [PMID 41076631]
- CDC48 acts in protein-containing complex disassembly (part of mitotic DNA replication termination; input CMG complex) [PMID 25342810]
- CDC48 acts in DNA replication termination [PMID 31509741]
- CDC48 acts in protein-containing complex disassembly (input CMG complex) [PMID 26255844]
- CDC48 acts in piecemeal microautophagy of the nucleus [PMID 20855502]
- CDC48 acts in mitochondria-associated ubiquitin-dependent protein catabolic process [PMID 21070972]
- CDC48 acts in retrograde protein transport, ER to cytosol (input UBC6) [PMID 32588820]
- CDC48 acts in positive regulation of protein localization to nucleus [PMID 11598205]
- CDC48 acts in endoplasmic reticulum membrane fusion [PMID 7553849]
- CDC48 acts in ribosome-associated ubiquitin-dependent protein catabolic process [PMID 23358411]
- CDC48 acts in macroautophagy [PMID 20855502]
- CDC48 acts in proteasome-mediated ubiquitin-dependent protein catabolic process (input UBP12) [PMID 29309037]
- CDC48 acts in mitotic spindle disassembly [PMID 14636562]
- CDC48 acts in nuclear protein quality control by the ubiquitin-proteasome system [PMID 22718752]
- CDC48 acts in ERAD pathway [PMID 11740563]
- CDC48 has protein phosphatase regulator activity [PMID 23418575]
- CDC48 has ubiquitin binding [PMID 11733065]
Other statements:
- CDC48 (active in peroxisome) [PMID 41076631]
- CDC48 (located in cytosol) [PMID 15910746]
- CDC48 (located in endoplasmic reticulum membrane) [PMID 15910746]
- CDC48 (located in mating projection tip) [PMID 19053807]
- CDC48 (located in mitochondrion) [PMID 24769239]
- CDC48 (located in nucleus) [PMID 9436996]
- CDC48 (part of Cdc48p-Npl4p-Vms1p AAA ATPase complex) [PMID 21070972]
- CDC48 (part of Doa10p ubiquitin ligase complex) [PMID 16873066]
- CDC48 (part of Hrd1p ubiquitin ligase ERAD-L complex) [PMID 16873066]
- CDC48 (part of RQC complex) [PMID 23479637]
- CDC48 (part of VCP-NPL4-UFD1 AAA ATPase complex) [PMID 11598205]
- CDC48 (part of replisome) [PMID 31509741]